Ortholog: type I protein arginine methyltransferase
KEGG ortholog K11434
Symbol: PRMT1
EC: 2.1.1.319

Reactions catalysed:
S-Adenosyl-L-methionine + Protein-L-arginine <=> S-Adenosyl-L-homocysteine + Protein N(omega)-methyl-L-arginine (R11216)
S-Adenosyl-L-methionine + Protein N(omega)-methyl-L-arginine <=> S-Adenosyl-L-homocysteine + Protein N(omega),N(omega)-dimethyl-L-arginine (R11217)
2 S-Adenosyl-L-methionine + Protein-L-arginine <=> 2 S-Adenosyl-L-homocysteine + Protein N(omega),N(omega)-dimethyl-L-arginine (R11219)

Pathways:
FoxO signaling pathway (map04068)
Glucagon signaling pathway (map04922)

Functional classification:
KEGG Orthology (KO) > Brite Hierarchies > Protein families: genetic information processing > Chromosome and associated proteins
Enzymes > 2. Transferases > 2.1  Transferring one-carbon groups > 2.1.1  Methyltransferases > 2.1.1.319  type I protein arginine methyltransferase
Chromosome and associated proteins > Eukaryotic type > Histone modification proteins > HMTs (histone methyltransferases) > PRMTs (protein arginine metyltransferases)
Chromosome and associated proteins > Eukaryotic type > Histone modification proteins > HMT complexes > CHTOP-methylosome complex

Genes in model organisms:
Homo sapiens (human): PRMT1
Mus musculus (house mouse): Prmt1
Drosophila melanogaster (fruit fly): Art1
Caenorhabditis elegans (nematode): prmt-1
Saccharomyces cerevisiae (budding yeast): HMT1
Arabidopsis thaliana (thale cress): PRMT10, PRMT1A, PRMT11
Rattus norvegicus (rat): Prmt1l1, Prmt1
Danio rerio (zebrafish): prmt1
Schizosaccharomyces pombe (fission yeast): rmt1
Oryza sativa japonica (Japanese rice): PRMT1

Cross-references:
GO: 0016274

References:
Jobert L et al. PRMT1 mediated methylation of TAF15 is required for its positive gene regulatory function. Exp Cell Res 315:1273-86 (2009) doi:10.1016/j.yexcr.2008.12.008
